Regulon: SAH_riboswitch regulon
Species: Methylotenera mobilis JLW8
Database: RegPrecise 3
Biological process: Methionine metabolism
Effector: S-adenosylhomocysteine
Regulator family: RF01057
Regulog: SAH_riboswitch - Various betaproteobacteria
Regulator type: RNA regulatory element
Size: 3 genes in 1 operons
Method: comparative genomics reconstruction; positions are relative to the first gene's start codon

Regulated operons:
- ahcY-PF04020-metF. Element: TACTTCTGAGGGGCG... at -169 (score 39.8). Genes: ahcY (Mmol_2191): Adenosylhomocysteinase (EC 3.3.1.1); PF04020 (Mmol_2190): Predicted membrane protein; metF (Mmol_2189): 5,10-methylenetetrahydrofolate reductase (EC 1.5.1.20).
